Pathway figure: Biosynthesis of oxylipins via the cyclooxygenase (COX) pathway
Paper: Oxylipins in Atherosclerosis: Their Role in Inflammation, Diagnosis, and Therapeutic Perspectives. Dmitry V. Chistyakov, et al. Int J Mol Sci. 2025 Nov;26(21). PMC12607556, F2
Possible Homo sapiens genes, matched automatically to the figure's text: ADA, PTGIS, AKR1C3, AKR1B1, CBR1, PGD, PGF

Caption: Biosynthesis of oxylipins via the cyclooxygenase (COX) pathway. The ovals show the main enzymes of oxylipin biosynthesis, and the precursor acids are indicated in brackets. Abbreviations: Metabolites: PGs—prostaglandins, TXs—thromboxanes; Proteins: COX-2—cyclooxygenase-2, mPGES—microsomal prostaglandin E synthases, PGDS—prostaglandin-D synthase, NE—non-enzymatically, CBR1—carbonyl reductase 1, AKRs—aldo-keto reductases, 15-PGDH—15-hydroxyprostaglandin dehydrogenase, PTGIS—Prostaglandin-I synthase; Receptors: DPs—prostaglandin D2 receptors, EPs—prostaglandin E receptors, FP—prostaglandin F receptor, TP—thromboxane receptor, PI—prostacyclin receptor
